Pathway figure: PI3K-AKT network at the interface of oncogenic signalling and cancer metabolism
Paper: The PI3K-AKT network at the interface of oncogenic signalling and cancer metabolism. Gerta Hoxhaj, et al. Nat Rev Cancer. ;20(2):74-88. PMC7314312, F6

Caption: ROS in the form of hydrogen peroxide can activate the PI3K-AKT pathway through inactivation of protein phosphatases, including PTP1B, which attenuates the activity of insulin receptor and insulin receptor substrate (IRS), and PP2A, which normally dephosphorylates T308 on AKT, thus leading to enhanced AKT phosphorylation and activation in response to ROS. ROS also inhibits the lipid phosphatase PTEN, resulting in accumulation of PIP3 and activation of AKT. AKT activation can facilitate the adaptation to ROS by activating the NRF2 transcription factor, which stimulates numerous enzymes to mount an antioxidant response. Downstream of AKT, GSK3 phosphorylates NRF2 and marks it for ubiquitination by the β-TRCP E3 ligase, leading to subsequent proteasomal degradation. Thus, through its inhibition of GSK3, AKT signaling can stabilize NRF2. NRF2 is stabilized and activated by ROS via cysteine oxidation of the E3 ligase Keap1, thereby disrupting its binding of NRF2. AKT also directly phosphorylates and inhibits the cystine-glutamate antiporter xCT, which transports cystine into cells that, upon NADPH-dependent reduction to cysteine, can be used to produce glutathione for ROS neutralization. xCT and the enzymes of glutathione synthesis are encoded by gene targets of NRF2 as part of its anti-oxidant response.ROS, Reactive oxygen species; PTP1B, protein tyrosine phosphatase 1B; PP2A, protein phosphatase 2A; PTEN, phosphatase and tensin homolog; PDK1, phosphoinositide-dependent protein kinase 1; NRF2, nuclear factor erythroid 2-related factor 2; GSK3, Glycogen synthase kinase 3; NADPH, nicotinamide adenine dinucleotide phosphate (reduced), Keap1, kelch-Like ECH-associated protein 1; β-TRCP, β-transducin repeat containing protein.
